Type: protein
Organism: Homo sapiens

Targets:
[this protein] up-regulates the activity of GNAI1 by binding. PMID 31160049
[this protein] up-regulates the activity of GNAI3 by binding. PMID 31160049
[this protein] up-regulates the activity of GNAO1 by binding. PMID 37742189

Regulator: HTR1F
Identifier: P30939
Protein name: 5-hydroxytryptamine receptor 1F